Organism: Drosophila melanogaster

Receptors in cell-cell communication lists:
Eph: listed by FlyPhoneDB, FlyPhoneDB2; other; high rank; annotation

Ligand: Ephrin